MNXR194034: reaction in the MetaNetX namespace

Reaction: iron(III) brucebactin (MNXM1136045) [side 1] + H(+) (MNXM1) [side 1] + ADP (MNXM40333) [side 1] + phosphate (MNXM9) [side 1] = iron(III) brucebactin (MNXM1136045) [side 2] + ATP (MNXM3) [side 1] + H2O (WATER) [side 1]
Mass and charge balanced. Transport between compartments.
Compounds:
- iron(III) brucebactin (MNXM1136045; metacycM:CPD-24448)
- H(+) (MNXM1; mnx:PROTON), H, charge 1, SMILES [H+]
- ADP (MNXM40333; chebi:456216), C10H12N5O10P2, charge -3, SMILES NC1=NC=NC2=C1N=CN2[C@@H]1O[C@H](COP(=O)([O-])OP(=O)([O-])[O-])[C@@H](O)[C@H]1O
- phosphate (MNXM9; chebi:43474), HO4P, charge -2, SMILES [H]OP(=O)([O-])[O-]
- ATP (MNXM3; chebi:30616), C10H12N5O13P3, charge -4, SMILES NC1=NC=NC2=C1N=CN2[C@@H]1O[C@H](COP(=O)([O-])OP(=O)([O-])OP(=O)([O-])[O-])[C@@H](O)[C@H]1O
- H2O (WATER; mnx:WATER), H2O, charge 0, SMILES [H]O[H]

The same reaction in each source database:
- MetaCyc TRANS-RXN-464: iron(III) brucebactin [outside] + ATP [inside] + H2O [inside] => iron(III) brucebactin [inside] + ADP [inside] + phosphate [inside] + H+ [inside]
